5,6-dihydrouridine(47) in tRNA (cpd42475) in ModelSEED biochemistry

Consumed in:
- NADP + 5,6-dihydrouridine(47) in tRNA <=> NADPH + H+ + uridine(47) in tRNA (rxn53483)
- NAD + 5,6-dihydrouridine(47) in tRNA <=> NADH + H+ + uridine(47) in tRNA (rxn53484)